# Selicrelumab (USAN/INN)
KEGG drug D11491

Properties:
* Formula: C6476H9962N1726O2022S58
* Exact mass: 146117.3562
* Mol weight: 146208.63
* Type: Peptide Monoclonal antibody
* Sequence: (Heavy chain) QVQLVQSGAE VKKPGASVKV SCKASGYTFT GYYMHWVRQA PGQGLEWMGW INPDSGGTNY AQKFQGRVTM TRDTSISTAY MELNRLRSDD TAVYYCARDQ PLGYCTNGVC SYFDYWGQGT LVTVSSASTK GPSVFPLAPC SRSTSESTAA LGCLVKDYFP EPVTVSWNSG ALTSGVHTFP AVLQSSGLYS LSSVVTVPSS NFGTQTYTCN VDHKPSNTKV DKTVERKCCV ECPPCPAPPV AGPSVFLFPP KPKDTLMISR TPEVTCVVVD VSHEDPEVQF NWYVDGVEVH NAKTKPREEQ FNSTRFVVSV LTVVHQDWLN GKEYKCKVSN KGLPAPIEKT ISKTKGQPRE PQVYTLPPSR EEMTKNQVSL TCLVKGFYPS DIAVEWESNG QPENNYKTTP PMLDSDGSFF LYSKLTVDKS RWQQGNVFSC SVMHEALHNH YTQKSLSLSP GK (Light chain) DIQMTQSPSS VSASVGDRVT ITCRASQGIY SWLAWYQQKP GKAPNLLIYT ASTLQSGVPS RFSGSGSGTD FTLTISSLQP EDFATYYCQQ ANIFPLTFGG GTKVEIKRTV AAPSVFIFPP SDEQLKSGTA SVVCLLNNFY PREAKVQWKV DNALQSGNSQ ESVTEQDSKD STYSLSSTLT LSKADYEKHK VYACEVTHQG LSSPVTKSFN RGEC (Disulfide bridge: H22-H96, H140-L214, H153-H209, H232-H'232, H235-H'235, H266-H326, H372-H430, H'22-H'96, H'140-L'214, H'153-H'209, H'266-H'326, H'372-H'430, L23-L88, L134-L194, L'23-L'88, L'134-L'194)

Efficacy:
* Antineoplastic, Anti-CD40 antibody

Targets:
* TNFRSF5 (CD40)

Pathways of the targets:
* Cytokine-cytokine receptor interaction (hsa04060)
* Cell adhesion molecule (CAM) interaction (hsa04514)
* Toll-like receptor signaling pathway (hsa04620)

Classification:
* Target-based classification of drugs > Signaling molecules and receptors > Cytokine receptors > Tumor necrosis factor receptors > TNFRSF5 (CD40)

Comment:
* Treatment of colorectal cancer

Cross-references:
* CAS: 1622140-49-1
* PubChem: 384585467
